TGF-beta Signaling
Organism: Homo sapiens
SIGNOR pathway: SIGNOR-TGFbView

The transforming growth factor beta (TGF-Beta) signaling pathway is involved in many cellular processes among which, the regulation of cell growth and differentiation. So, defects in TGF-Beta signaling pathways have been linked to uncontrolled cellular proliferation and carcinogenesis. Briefly, a TGF-Beta superfamily ligand induces the heteromeric complex formation of two serine/threonine kinase receptors, type I and type II TGF-Beta receptors. The type II receptor phosphorylates the type I receptor that, once activated, in turn phosphorylates downstream R-Smad proteins (in particular Smad2 and 3), activating them to transduce the signal to the nucleus with the help of the common partner Smad4 and thus participating in the regulation of target genes expression. Other members of the SMAD family of transcriptional regulators also participate in the regulation of the TGF-Beta signaling pathway. Moreover, other signaling pathways like the MAP kinase-ERK cascade are activated by TGF-Beta signaling.

Causal relations, from stimulus to outcome:
1. SMAD3 (SMAD family member 3) is a component of SMAD3/SMAD4 (complex).
  Evidence (PMID 9843571; Homo sapiens): TGF-beta treatment initiates a kinase cascade that results in the phosphorylation of Smad3, followed by its heteromerization with Smad4 and subsequent translocation into the nucleus.
2. SMAD4 (SMAD family member 4) is a component of SMAD3/SMAD4 (complex).
  Evidence (PMID 9843571; Homo sapiens): TGF-beta treatment initiates a kinase cascade that results in the phosphorylation of Smad3, followed by its heteromerization with Smad4 and subsequent translocation into the nucleus.
3. SMAD4 is a component of SMAD2/SMAD4 (complex).
  Evidence (PMID 11274206; Homo sapiens): the receptor-regulated Smad, such as Smad2, forms a heterocomplex with the co-mediator Smad, Smad4
4. SMAD2 (SMAD family member 2) is a component of SMAD2/SMAD4 (complex); regulator modified by phosphorylation:Ser465;Ser467.
  Evidence (PMID 11274206; Homo sapiens): the receptor-regulated Smad, such as Smad2, forms a heterocomplex with the co-mediator Smad, Smad4
5. TGFB1 (Transforming growth factor beta-1 proprotein) up-regulates the activity of TGFB1 by binding.
  Evidence (PMID 16885528; Homo sapiens): The active form of TGF-beta is a dimer stabilized by hydrophobic interactions and usually further strengthened by an intersubunit disulfide bridge.
6. TGFB1 up-regulates TGFBR1 by binding.
  Evidence (PMID 26194464; Homo sapiens): TGF-b ligands bind to TGF-b type II receptor (TbRII), which transphosphorylates and activates TGF-b type I receptor (TbRI).
7. TGFB1 represses the expression of RUNX2 by transcriptional regulation (indirect).
  Evidence (PMID 11331591; Homo sapiens): Tgf-b caused a 50% reduction of cbfa1 mrna.
8. TGFB1 up-regulates the activity of TGFBR1 by binding.
  Evidence (PMID 22326956; Homo sapiens): TGF-beta signaling mediates a wide range of biological activities in development and disease. TGF-beta ligands signal through heterodimeric type I and type II receptors (TGF-beta receptor type I [TbetaRI, also known as ALK5 and TGFBR1] and TbetaRII) that are members of the serine/threonine kinase family.
  Evidence (PMID 22703233; Homo sapiens): TGFbeta signals are transmitted via a cell surface receptor complex consisting of the TGFbeta type I receptor (TbetaRI) and TGFbeta type II receptor (TbetaRII). To initiate signal transduction, TGFbeta binds to TbetaRII, which in turn recruits TbetaRI, leading to the formation of a tetrameric receptor complex.
  Evidence (PMID 22326956; Homo sapiens): In Tgfbr2fl/fl control MEPM cells, radioactive TGF-β2 ligands (12.5 kDa) bind to TβRI (53 kDa), TβRII (70 kDa), and TβRIII (100–200 kDa, highly glycosylated molecule) and form the ligand-receptor complexes of TβRI::TGF-β2 (65.5 kDa), TβRII::TGF-β2 (82.5 kDa), and TβRIII::TGF-β2 (112.5–212.5 kDa)
9. TGFB1 up-regulates TGFBR2 by binding.
  Evidence (PMID 26194464; Homo sapiens): TGF-b ligands bind to TGF-b type II receptor (TbRII), which transphosphorylates and activates TGF-b type I receptor (TbRI).
10. TGFB1 up-regulates the activity of TGFBR2 by binding.
  Evidence (PMID 1310899; Chlorocebus aethiops, COS cell): A cdna encoding the tgf-beta type ii receptor protein has been isolated by an expression cloning strategy. The cloned cdna, when transfected into cos cells, leads to overexpression of an approximately 80 kd protein that specifically binds radioiodinated tgf-beta 1. Excess tgf-beta 1 competes for binding of radioiodinated tgf-beta 1 in a dose-dependent manner and is more effective than tgf-beta 2.
11. SKI (Ski oncogene) down-regulates the activity of SMAD3 by binding.
  Evidence (PMID 10575014; Homo sapiens): Smad2/3 interacts with c-ski through its c-terminal mh2 domain in a tgf-beta-dependent mannerc-ski is incorporated in the smad dna binding complex, interferes with the interaction of smad3 with a transcriptional co-activator, p300, and in turn recruits hdac. c-ski is thus a transcriptional co-repressor that links smads to hdac in tgf-beta signaling.
  Evidence (PMID 12793438; Homo sapiens, melanoma cell): The ski and snon protein family associate with and repress the activity of smad2, smad3, and smad4, three members of the tgf-fl signaling pathway
12. SKI down-regulates the activity of SMAD4 by binding.
  Evidence (PMID 12793438; Homo sapiens, melanoma cell): The ski and snon protein family associate with and repress the activity of smad2, smad3, and smad4, three members of the tgf-fl signaling pathway
13. SKI down-regulates the activity of SMAD3/SMAD4 (complex) by binding.
  Evidence (PMID 12793438; Homo sapiens): The ski and snon protein family associate with and repress the activity of smad2, smad3, and smad4, three members of the tgf-fl signaling pathway
14. SKI down-regulates the activity of SMAD2 by binding.
  Evidence (PMID 12793438; Homo sapiens, melanoma cell): The ski and snon protein family associate with and repress the activity of smad2, smad3, and smad4, three members of the tgf-fl signaling pathway
  Evidence (PMID 10575014; Homo sapiens): Smad2/3 interacts with c-ski through its c-terminal mh2 domain in a tgf-beta-dependent mannerc-ski is incorporated in the smad dna binding complex, interferes with the interaction of smad3 with a transcriptional co-activator, p300, and in turn recruits hdac. c-ski is thus a transcriptional co-repressor that links smads to hdac in tgf-beta signaling.
15. SKI down-regulates the activity of SMAD2/SMAD4 (complex) by binding.
  Evidence (PMID 12793438; Homo sapiens, melanoma cell): The ski and snon protein family associate with and repress the activity of smad2, smad3, and smad4, three members of the tgf-fl signaling pathway
16. TGFB2 (Transforming growth factor beta-2 proprotein) up-regulates TGFB2 by binding.
  Evidence (PMID 16885528; Homo sapiens): The active form of tgf-b is a dimer stabilized by hydrophobic interactions and usually further strengthened by an intersubunit disulfide bridge
17. TGFB2 up-regulates TGFBR2 by binding.
  Evidence (PMID 11157754; Homo sapiens): We show that tbetarii-b, an alternatively spliced variant of the tgf-beta type ii receptor, is a tgf-beta2 binding receptor, which mediates signalling via the smad pathway in the absence of any tgf-beta type iii receptor
  Evidence (PMID 1310899; Homo sapiens): A cdna encoding the tgf-beta type ii receptor protein has been isolated by an expression cloning strategy. The cloned cdna, when transfected into cos cells, leads to overexpression of an approximately 80 kd protein that specifically binds radioiodinated tgf-beta 1. Excess tgf-beta 1 competes for binding of radioiodinated tgf-beta 1 in a dose-dependent manner and is more effective than tgf-beta 2.
18. TGFB2 up-regulates TGFBR1 by binding.
  Evidence (PMID 22326956; Homo sapiens): Tgf-? Signaling mediates a wide range of biological activities in development and disease. Tgf-? Ligands signal through heterodimeric type i and type ii receptors (tgf-? Receptor type i [t?RI, also known as alk5 and tgfbr1] and t?RII) that are members of the serine/threonine kinase family.
19. FKBP1A (Peptidyl-prolyl cis-trans isomerase FKBP1A) down-regulates the activity of TGFBR1 by binding.
  Evidence (PMID 8756725; Homo sapiens, Mv1Lu cell): Blocking fkbp12/type i receptor interaction with fk506 nonfunctional derivatives enhances the ligand activity, indicating that fkbp12 binding is inhibitory to the signaling pathways of the tgf beta family ligands
20. CBP/p300 (complex: EP300, CREBBP) up-regulates the activity of SMAD2 by acetylation at Lys19 (VKRLLGWkKSAGGSG).
  Evidence (PMID 17074756; Homo sapiens, HeLa cell, HEK-293T cell, HaCaT cell): We demonstrate that both smad2 and smad3 are acetylated by the coactivators p300 and cbp in a tgfbeta-dependent manner. To identify the specific lysine residue acetylated by p300, lys19, and lys20 in smad2(fl) were mutated individually and subjected to p300-mediated acetylation following expression in 293t cells. Mutation of lys19 blocked the p300-mediated acetylation of smad2(fl), whereas mutation of lys20 had no effect (fig. 2b), suggesting that lys19 is the preferred site for p300-mediated acetylation of smad2(fl).
21. CBP/p300 (complex) up-regulates the activity of SMAD3 by acetylation at Lys19 (VKRLLGWkKGEQNGQ).
  Evidence (PMID 17074756; Homo sapiens, HeLa cell, HEK-293T cell, HaCaT cell): We demonstrate that both smad2 and smad3 are acetylated by the coactivators p300 and cbp in a tgfb-dependent manner. the p300-dependent acetylation of smad3 was attenuated when lys19 was mutated, whereas mutation of lys20 had no effect, suggesting that lys19 is acetylated also in smad3.
  Evidence (PMID 9865691; Homo sapiens): The closely related CBP and p300 proteins are also important coactivators for Smad activity. CBP and p300 act as coactivators of several transcription factors by bringing the sequence-specific activators within proximity of the general transcription machinery and by modifying the chromatin structure through histone acetylation.In response to TGF-b, Smad3 associates with CBP/p300 and TGF-b-induced C-terminal phosphorylation of Smad3 promotes this association. This association with CBP/p300 is likely to be essential for transcriptional activity of Smad3.
22. TGFBR1 (TGF-beta receptor type-1) up-regulates the activity of SMAD2 by phosphorylation at Ser467 (SVRCSSMs), Ser465 (SPSVRCSsMS).
  Evidence (PMID 9346908; Chlorocebus aethiops): Recently, it was demonstrated that Smad2 interacts transiently with and is a direct substrate of the transforming growth factor-beta (TGF-beta) type I receptor, TbetaRI. Phosphorylation sites on Smad2 were localized to a carboxyl-terminal fragment containing three serine residues at positions 464, 465, and 467. These results indicate that receptor-dependent phosphorylation of Smad2 on serines 465 and 467 is required in mammalian cells to permit association with Smad4 and to propagate TGF-_ signals.
  Evidence (PMID 10973958; Homo sapiens, macrophage): The pathway restricted (r)Smads (e.g. Smad1, 2, 3, and 5) are serine/threonine kinase activated proteins that interact in an unphosphorylated state with a TGF-b superfamily receptor. Upon ligand binding they are phosphorylated by the receptor and released.
  Evidence (PMID 9346908; Chlorocebus aethiops, COS-1 cell): Recently, it was demonstrated that Smad2 interacts transiently with and is a direct substrate of the transforming growth factor-_ (TGF-_) type I receptor, T_RI. Phosphorylation sites on smad2 were localized to a carboxyl-terminal fragment containing three serine residues at positions 464, 465, and 467. In this report, we show that T_RI specifically phosphorylates Smad2 on serines 465 and 467.These results indicate that receptor-dependent phosphorylation of Smad2 on serines 465 and 467 is required in mammalian cells to permit association with Smad4 and to propagate TGF-_ signals.
23. TGFBR1 up-regulates the activity of SMAD3 by phosphorylation at Ser423 (SPSIRCSsVS), Ser425 (SIRCSSVs).
  Evidence (PMID 19458083; Mus musculus, Mv1Lu cell, C2C12 cell): A major event leading to smad3 activation is the tgf-beta-induced, tbetari-mediated phosphorylation at two c-terminal serine residues, ser-423 and ser-425, which triggers dissociation of smad3 from its receptors to form a complex with smad4 and accumulate in the nucleus
  Evidence (PMID 19458083; Mus musculus, Mv1Lu cell, C2C12 cell): A major event leading to Smad3 activation is the TGF-beta-induced, TbetaRI-mediated phosphorylation at two C-terminal serine residues, Ser-423 and Ser-425, which triggers dissociation of Smad3 from its receptors to form a complex with Smad4 and accumulate in the nucleus
  Evidence (PMID 19701891; Homo sapiens): The binding of TGF‐β1 to its receptor complex activates the intracellular kinase domain of TGF‐βRII, which leads to the phosphorylation and activation of Smad2, Smad3 and Smad4 as well as non‐Smad proteins (Smad‐independent pathway)
24. TGFBR1 up-regulates the activity of ZFYVE9 by binding.
  Evidence (PMID 9865696; Homo sapiens): Sara functions to recruit smad2 to the tgfbeta receptor by controlling the subcellular localization of smad2 and by interacting with the tgfbeta receptor complex
25. TGFBR1 up-regulates the activity of TRAF6 by binding.
  Evidence (PMID 18758450; Homo sapiens, HEK-293T cell): Here we report that the ubiquitin ligase (e3) traf6 interacts with a consensus motif present in tbetari. The tbetari-traf6 interaction is required for tgf-beta-induced autoubiquitylation of traf6 and subsequent activation of the tak1-p38/jnk pathway, which leads to apoptosis.
  Evidence (PMID 18922473; Homo sapiens, HEK-293 cell): We report here that TRAF6 is specifically required for the Smad-independent activation of JNK and p38 and its carboxyl TRAF homology domain physically interacts with TGF-² receptors
26. TGFBR2 (TGF-beta receptor type-2) up-regulates the activity of TGFBR2 by phosphorylation at Tyr259 (KGRFAEVyKAKLKQN), Tyr336 (AKGNLQEyLTRHVIS), Tyr424 (GQVGTARyMAPEVLE), Ser213 (TRKLMEFsEHCAIIL), Ser409 (LRLDPTLsVDDLANS).
  Evidence (PMID 9169454; in vitro): Tryptic mapping and amino acid sequencing of in vitro autophosphorylated type ii receptor cytoplasmic domain allowed the localization of the sites of tyrosine phosphorylation to positions 259, 336, and 424. Replacement of all three tyrosines with phenylalanines strongly inhibited the kinase activity of the receptor, suggesting that tyrosine autophosphorylation may play an autoregulatory role for the kinase activity of this receptor.
  Evidence (PMID 9155023; Homo sapiens, HEK-293T cell): Here we show that TbetaRII kinase is regulated intricately by autophosphorylation on at least three serine residues. Ser213, in the membrane-proximal segment outside the kinase domain, undergoes intra-molecular autophosphorylation which is essential for the activation of TbetaRII kinase activity, activation of TbetaRI and TGF-beta-induced growth inhibition.
  Evidence (PMID 9155023; Homo sapiens, HEP-3B cell): Ser213, in the membrane-proximal segment outside the kinase domain, undergoes intra-molecular autophosphorylation which is essential for the activation of TbetaRII kinase activity, activation of TbetaRI and TGF-beta-induced growth inhibition. In contrast, phosphorylation of Ser409 and Ser416, located in a segment corresponding to the substrate recognition T-loop region in a three-dimensional structural model of protein kinases, is enhanced by receptor dimerization and can occur via an intermolecular mechanism. Phosphorylation of Ser409 is essential for TbetaRII kinase signaling, while phosphorylation of Ser416 inhibits receptor function.
27. TGFBR2 up-regulates the activity of TGFBR1 by phosphorylation at Ser172 (SLDRPFIsEGTTLKD), Thr176 (PFISEGTtLKDLIYD), Thr200 (LPLLVQRtIARTIVL), Thr204 (VQRTIARtIVLQESI).
  Evidence (PMID 8576253; Homo sapiens): Recent studies have revealed that upon TGF-beta binding several serine and threonine residues in the GS domain of TGF-beta type I receptor (T beta R-I) are phosphorylated by TGF-beta type II receptor (T beta R-II) and that the phosphorylation of GS domain is essential for TGF-beta signalingThese observations indicate that serine 172 and threonine 176 of T beta R-I are dispensable for extracellular matrix protein production but essential to the growth inhibition by TGF-beta
  Evidence (PMID 8576253; in vitro): From our present data, it is not easy to deduce the mechanistic significance of serine 172 and threonine 176 of TβR-I in TGF-β signaling. Although it was reported that TGF-β-induced phosphorylation of these residues was not detected in vivo(22), it is still possible that TβR-II may phosphorylate these residues as minor phosphorylation site(s).
  Evidence (PMID 7774578; Neogale vison): The TGF-beta type II receptor (T beta R-II) is a transmembrane serine/threonine kinase that, upon ligand binding, recruits and phosphorylates a second transmembrane kinase, T beta R-I, as a requirement for signal transduction. In contrast to the relatively innocuous nature of single site mutations in the ttsgsgsg sequence, mutation of thr200 or 204 to valine causes marked losses in ligand-induced phosphorylation and signaling.
  Evidence (PMID 7774578; Neogale vison): The tgf-beta type ii receptor (t beta r-ii) is a transmembrane serine/threonine kinase that, upon ligand binding, recruits and phosphorylates a second transmembrane kinase, t beta r-i, as a requirement for signal transduction. In contrast to the relatively innocuous nature of single site mutations in the ttsgsgsg sequence, mutation of thr200 or 204 to valine causes marked losses in ligand-induced phosphorylation and signaling.
28. TGFBR2 up-regulates TGFBR1 by phosphorylation.
  Evidence (PMID 26194464; Homo sapiens): TGF-b ligands bind to TGF-b type II receptor (TbRII), which transphosphorylates and activates TGF-b type I receptor (TbRI).
29. TGFBR2 down-regulates the activity of TGFBR2 by phosphorylation at Ser416 (SVDDLANsGQVGTAR); regulator modified by phosphorylation:Ser213.
  Evidence (PMID 9155023; Homo sapiens, HEP-3B cell): Ser213, in the membrane-proximal segment outside the kinase domain, undergoes intra-molecular autophosphorylation which is essential for the activation of TbetaRII kinase activity, activation of TbetaRI and TGF-beta-induced growth inhibition. In contrast, phosphorylation of Ser409 and Ser416, located in a segment corresponding to the substrate recognition T-loop region in a three-dimensional structural model of protein kinases, is enhanced by receptor dimerization and can occur via an intermolecular mechanism. Phosphorylation of Ser409 is essential for TbetaRII kinase signaling, while phosphorylation of Ser416 inhibits receptor function.
  Evidence (PMID 9155023; Homo sapiens): Tbetarii kinase is regulated intricately by autophosphorylation on at least three serine residues. Phosphorylation of ser416 inhibits receptor function.
30. TGFBR2 up-regulates the activity of ZFYVE9 by binding.
  Evidence (PMID 9865696; Homo sapiens): Sara functions to recruit smad2 to the tgfbeta receptor by controlling the subcellular localization of smad2 and by interacting with the tgfbeta receptor complex
31. SMAD3 up-regulates the activity of SMAD3 by binding.
  Evidence (PMID 9670020; Chlorocebus aethiops): Smad2 and Smad3 form homo-oligomers upon phosphorylation by the constitutively active TGF-beta type I receptor, and this oligomerization does not require Smad4
32. SMAD3 up-regulates the activity of SMAD4 by binding.
  Evidence (PMID 9843571; Homo sapiens): TGF-² treatment initiates a kinase cascade that results in the phosphorylation of Smad3, followed by its heteromerization with Smad4 and subsequent translocation into the nucleus.
33. SMAD3 down-regulates the activity of RUNX2 by binding.
  Evidence (PMID 11331591; Homo sapiens, HEK-293 cell): Tgf-beta inhibited the expression of the cbfa1 and osteocalcin genes, whose expression is controlled by cbfa1 in osteoblast-like cell lines. This inhibition was mediated by smad3, which interacts physically with cbfa1 and represses its transcriptional activity at the cbfa1-binding ose2 promoter sequence.
34. RUNX2 (Runt-related transcription factor 2) increases the expression of RUNX2 by transcriptional regulation (indirect).
  Evidence (PMID 11331591; Mus musculus): Together, these results suggest that the inhibition of cbfa1 transcription by TGF-_ requires both the presence of CBFA1 and CBFA1 binding to the cbfa1 promoter.
35. SMAD2 up-regulates the activity of SMAD4 by binding; regulator modified by phosphorylation:Ser465;Ser467.
  Evidence (PMID 11274206; Homo sapiens): the receptor-regulated Smad, such as Smad2, forms a heterocomplex with the co-mediator Smad, Smad4
36. SMAD2 up-regulates the activity of SMAD2 by binding.
  Evidence (PMID 9670020; Homo sapiens): Smad2 and Smad3 form homo-oligomers upon phosphorylation by the constitutively active TGF-beta type I receptor, and this oligomerization does not require Smad4
37. SMAD2/SMAD4 (complex: SMAD4, SMAD2) up-regulates the activity of AP1 (complex) by binding.
  Evidence (PMID 22926518; Homo sapiens): The activated TGFβ type I receptor kinase propagates the signal within the cell through phosphorylation of the receptor-regulated (R-)Smad proteins Smad2 and Smad3 at their extreme carboxyl-terminal serine residues.1, 2 The activated R-Smads then form heteromeric complexes with the common-partner (Co-)Smad, Smad4, and accumulate in the nucleus, where they can bind DNA and regulate gene expression. The Smads control gene expression in a cell type-specific manner by interacting with other proteins, such as AP-1, AP-2 and Ets transcription factors and specific co-activators and co-repressors.
38. SMAD3/SMAD4 (complex: SMAD3, SMAD4) up-regulates the activity of AP1 (complex) by binding.
  Evidence (PMID 22926518; Homo sapiens): The activated TGFβ type I receptor kinase propagates the signal within the cell through phosphorylation of the receptor-regulated (R-)Smad proteins Smad2 and Smad3 at their extreme carboxyl-terminal serine residues.1, 2 The activated R-Smads then form heteromeric complexes with the common-partner (Co-)Smad, Smad4, and accumulate in the nucleus, where they can bind DNA and regulate gene expression. The Smads control gene expression in a cell type-specific manner by interacting with other proteins, such as AP-1, AP-2 and Ets transcription factors and specific co-activators and co-repressors.
  Evidence (PMID 9732876; Homo sapiens): Smad3 and smad4 also act together with c-jun and c-fos to activate transcription in response to tgf-beta, through a tgf-beta-inducible association of c-jun with smad3 and an interaction of smad3 and c-fos
39. SMAD3/SMAD4 (complex) up-regulates the activity of ATF2 by binding.
  Evidence (PMID 10085140; Homo sapiens): Here we report that the transcription factor atf-2 (also called cre-bp1) is bound by a hetero-oligomer of smad3 and smad4 upon tgf-beta stimulation. Both of these actions are shown to be responsible for the synergistic stimulation of ATF-2 trans-activating capacity.
40. ZFYVE9 (Zinc finger FYVE domain-containing protein 9) up-regulates the activity of SMAD2 by relocalization.
  Evidence (PMID 20515759; Homo sapiens): Smad anchor for receptor activation (SARA) is known as Smad cofactor that interacts directly with Smad2/3 and functions to recruit Smad2/3 to the TGF-beta receptor.
41. ZFYVE9 up-regulates the activity of SMAD3 by binding.
  Evidence (PMID 9865696; Homo sapiens): We now identify SARA (for Smad anchor for receptor activation), a FYVE domain protein that interacts directly with Smad2 and Smad3. SARA functions to recruit Smad2 to the TGFbeta receptor by controlling the subcellular localization of Smad2 and by interacting with the TGFbeta receptor complex.
42. ZFYVE9 up-regulates the activity of SMAD3 by relocalization.
  Evidence (PMID 20515759; Homo sapiens): Smad anchor for receptor activation (SARA) is known as Smad cofactor that interacts directly with Smad2/3 and functions to recruit Smad2/3 to the TGF-beta receptor.
  Evidence (PMID 9865696; Homo sapiens): We now identify SARA (for Smad anchor for receptor activation), a FYVE domain protein that interacts directly with Smad2 and Smad3. SARA functions to recruit Smad2 to the TGFbeta receptor by controlling the subcellular localization of Smad2 and by interacting with the TGFbeta receptor complex.
43. TRAF6 (TNF receptor-associated factor 6) up-regulates the activity of TRAF6 by ubiquitination.
  Evidence (PMID 18758450; Homo sapiens): Here we report that the ubiquitin ligase (e3) traf6 interacts with a consensus motif present in tbetari. The tbetari-traf6 interaction is required for tgf-beta-induced autoubiquitylation of traf6 and subsequent activation of the tak1-p38/jnk pathway, which leads to apoptosis.
  Evidence (PMID 17135271; Homo sapiens, HEK-293 cell): These data establish a signaling cascade in which regulated site-specific Lys-63-linked TRAF6 auto-ubiquitination is the critical upstream mediator of IKK.
44. TRAF6 up-regulates the activity of MAP3K7 by ubiquitination at Lys34 (NFEEIDYkEIEVEEV).
  Evidence (PMID 18758450; Homo sapiens): Intriguingly, TGF-beta-induced TRAF6-mediated Lys 63-linked polyubiquitylation of TAK1 Lys 34 correlates with TAK1 activation. Our data show that TGF-beta specifically activates TAK1 through interaction of TbetaRI with TRAF6, whereas activation of Smad2 is not dependent on TRAF6.
45. MAP3K7 (Mitogen-activated protein kinase kinase kinase 7) up-regulates the activity of MAP3K7 by phosphorylation at Ser192 (HMTNNKGsAAWMAPE), Thr178 (LKICDFGtACDIQTH), Thr184 (GTACDIQtHMTNNKG), Thr187 (CDIQTHMtNNKGSAA).
  Evidence (PMID 10702308; Homo sapiens): A mutant of TAK1 that lacks kinase activity is not phosphorylated either following IL-1 treatment or when coexpressed with TAB1, indicating that TAK1 phosphorylation is due to autophosphorylation. Furthermore, mutation to alanine of a conserved serine residue (Ser-192) in the activation loop between kinase domains VII and VIII abolishes both phosphorylation and activation of TAK1. These results suggest that IL-1 and ectopic expression of TAB1 both activate TAK1 via autophosphorylation of Ser-192.
  Evidence (PMID 20538596; in vitro): Analyses of phosphorylation site mutants of the activation segment indicate that autophosphorylation of Ser-192 precedes TAB1 phosphorylation and is followed by sequential phosphorylation of Thr-178, Thr-187, and finally Thr-184. Finally, we present a model for the chronological order of events governing TAB1-induced TAK1 autoactivation.
46. MAP3K7 up-regulates the activity of MAP2K4 by phosphorylation.
  Evidence (PMID 9278437; Homo sapiens): Mitogen-activated protein kinase kinase 4 (mkk4)/stress-activated protein kinase/extracellular signal-regulated kinase (sek1), a dual-specificity kinase that phosphorylates and activates jnk, synergized with tak1 in activating jnk.Taken together, these results identify TAK1 as a regulator in the HPK1 --> TAK1 --> MKK4/SEK1 --> JNK kinase cascade and indicate the involvement of JNK in the TGF-beta signaling pathway.
47. MAP3K7 up-regulates the activity of MAP2K3 by phosphorylation.
  Evidence (PMID 21902831; Homo sapiens, myoblast): TAK1 can phosphorylate and activate MAP kinase kinase 3/6 (MKK3/6), and numerous studies have demonstrated a requirement for MKK3/6 activity in the initiation of myoblast differentiation, again in a p38-dependent manner.
  Evidence (PMID 17299140; Mus musculus): Taken together, our data indicate that TAK1 and TAB1 play a pivotal role as upstream signal transducers activating the MKK3-p38 MAPK signaling cascade that leads to the induction of type I collagen expression by TGF-beta(1). In addition, our findings also suggest that TAK1 has a novel function in regulation of the steady-state protein levels of MKK3 and p38 MAPK.
48. MAP3K7 up-regulates the activity of MAP2K6 by phosphorylation.
  Evidence (PMID 11460167; Homo sapiens): The activity of tak1 to phosphorylate mkk6, which activates the jnk-p38 kinase pathway, is directly regulated by k63-linked polyubiquitination
  Evidence (PMID 21902831; Homo sapiens): Tak1 can phosphorylate and activate map kinase kinase 3/6 (mkk3/6), and numerous studies have demonstrated a requirement for mkk3/6 activity in the initiation of myoblast differentiation, again in a p38-dependent manner.
49. MAP2K4 (Dual specificity mitogen-activated protein kinase kinase 4) up-regulates the activity of MAP2K4 by phosphorylation at Thr261 (LVDSIAKtRDAGCRP), Ser257 (ISGQLVDsIAKTRDA).
  Evidence (PMID 9162092; in vitro): Ser221 and, to a lesser extent, Thr225 in MKK4 as necessary sites for basal and MEKK-induced autophosphorylation and activation of MKK4.
50. MAP2K4 up-regulates the activity of JNK (protein family) by phosphorylation.
  Evidence (PMID 11062067; Homo sapiens): Here we report that mkk4 shows a striking preference for the tyrosine residue (tyr-185), and mkk7 a striking preference for the threonine residue (thr-183) in three sapk1/jnk1 isoforms tested (jnk1 alpha 1, jnk2 alpha 2 and jnk3 alpha 1).
  Evidence (PMID 21561061; Homo sapiens, HuH-7 cell): Activation of JNK pathway components in 3b-expressing cells was assessed by analyzing levels of active phosphorylated formsof JNK and its upstream kinase MEK4. An enhanced phosphor-ylation of JNK and MEK4 was observed in cells expressing 3b ascompared to control cells expressing GFP
  Evidence (PMID 8974401; Homo sapiens, COS-7 cell): A MAP kinase kinase kinase (MAPKKK), termed ASK1, was identified that activated two different subgroups of MAP kinase kinases (MAPKK), SEK1 (or MKK4) and MKK3/MAPKK6 (or MKK6), which in turn activated stress-activated protein kinase (SAPK, also known as JNK; c-Jun amino-terminal kinase) and p38 subgroups of MAP kinases, respectively.
51. MAP2K4 up-regulates the activity of MAPK14 by phosphorylation at Thr180 (RHTDDEMtGYVATRW).
  Evidence (PMID 7839144; Homo sapiens): Two human MAP kinase kinases (MKK3 and MKK4) were cloned that phosphorylate and activate p38 MAP kinase.
  Evidence (PMID 7535770; Homo sapiens): Recently, two MAP kinase kinases (MKK3 and MKK4) that activate p38 MAP kinase have been identified. The mechanism of p38 activation is mediated by dual phosphorylation on Thr-180 and Tyr-182
52. MAP2K3 (Dual specificity mitogen-activated protein kinase kinase 3) up-regulates the activity of MAPK14 by phosphorylation at Tyr182 (TDDEMTGyVATRWYR), Thr180 (RHTDDEMtGYVATRW).
  Evidence (PMID 8622669; Homo sapiens): Mkk3 is a protein kinase that phosphorylates and activates p38 map kinase but does not phosphorylate the related jnk or erk map kinases.
  Evidence (PMID 7839144; Chlorocebus aethiops): Two human MAP kinase kinases (MKK3 and MKK4) were cloned that phosphorylate and activate p38 MAP kinase.
  Evidence (PMID 8622669; Homo sapiens): Mkk3 is a protein kinase that phosphorylates and activates p38 map kinase but does not phosphorylate the related jnk or erk map kinases. MKK3 is therefore a specific activator of p38 MAP kinase that is independent of the JNK and ERK signaling pathways.
  Evidence (PMID 7535770; Homo sapiens, neutrophil, macrophage, monocyte): Recently, two map kinase kinases (mkk3 and mkk4) that activate p38 map kinase have been identified. the mechanism of p38 activation is mediated by dual phosphorylation on thr-180 and tyr-182.
53. MAP2K6 (Dual specificity mitogen-activated protein kinase kinase 6) up-regulates the activity of MAP2K6 by phosphorylation.
  Evidence (PMID 10347227; Homo sapiens, HEK-293 cell): However, the autocatalytic activities of both mkk6 and mkk7 were enhanced by their coexpression with either mekk3 or mekk2.
54. MAP2K6 up-regulates the activity of MAPK14 by phosphorylation at Tyr182 (TDDEMTGyVATRWYR), Thr180 (RHTDDEMtGYVATRW).
  Evidence (PMID 8974401; Homo sapiens, COS-7 cell): A MAP kinase kinase kinase (MAPKKK), termed ASK1, was identified that activated two different subgroups of MAP kinase kinases (MAPKK), SEK1 (or MKK4) and MKK3/MAPKK6 (or MKK6), which in turn activated stress-activated protein kinase (SAPK, also known as JNK; c-Jun amino-terminal kinase) and p38 subgroups of MAP kinases, respectively.
  Evidence (PMID 8622669; Chlorocebus aethiops): These data indicate that mkk6 phosphorylates p38 map kinase on thr-180 and tyr-182, the sites of phosphorylation that activate p38 map kinase
  Evidence (PMID 10480932; Homo sapiens): We have found that p38 mitogen-activated protein kinase, and its direct activator MKK6 are rapidly activated in response to TGF-beta.
  Evidence (PMID 20551513; Homo sapiens): Expression of a constitutively active mutant of MKK6 (MKK6-glu) (39), but not a kinase-inactive mutant of MKK6 (MKK6-K82A) (39), strongly promoted human MSC differentiation to osteoblasts as shown by increased ALP activity and extracellular matrix mineralization (Figure 4E). Furthermore, MKK6-glu–expressing osteoblasts were treated with inhibitors of p38, JNK, and MEK (Figure 4F). Only treatment with the p38 inhibitor SB203580 blocked the effects of MKK6-glu.
55. MAPK14 (Mitogen-activated protein kinase 14) up-regulates the activity of SMAD3 by phosphorylation at Ser204 (NHSMDAGsPNLSPNP), Ser208 (DAGSPNLsPNPMSPA).
  Evidence (PMID 14512875; Rattus norvegicus): P38 mapk mediates fibrogenic signal through smad3 phosphorylation in rat myofibroblasts. the phosphorylation promoted hetero-complex formation and nuclear translocation of smad3 and smad4.
  Evidence (PMID 15520018; Homo sapiens, MCF-10A cell): Smad3 was phosphorylated at both Ser203 and Ser207 in untreated MCF10CA1h cells and the p38 and ROCK inhibitors each down-regulated phosphorylation at these sites. we demonstrate that phosphorylation at Ser203 and Ser207 residues is required for the full transactivation potential of Smad3, and that these residues are targets of the p38 and Rho/ROCK pathways.
56. MAPK14 up-regulates the activity of RUNX2 by phosphorylation.
  Evidence (PMID 20551513; Mus musculus): Mechanistic analysis revealed that the TAK1–MKK3/6–p38 MAPK axis phosphorylated Runx2, promoting its association with the coactivator CREB-binding protein (CBP), which was required to regulate osteoblast genetic programs. These findings reveal an in vivo function for p38β and establish that MAPK signaling is essential for bone formation in vivo.
57. MAPK14 up-regulates ATF2 by phosphorylation at Thr69 (SVIVADQtPTPTRFL), Thr71 (IVADQTPtPTRFLKN).
  Evidence (PMID 10085140; Homo sapiens): On the other hand, sapks such as jnks and p38 phosphorylate atf-2 at thr-69, thr-71, and ser-90 which lie close to the n-terminal transcriptional activation domain and stimulate itstrans-activating capacity our results indicate that atf-2 not only directly binds to smad3/4 hetero-oligomers but also that atf-2 is phosphorylated by tgf- signaling via tak1 and p38.
  Evidence (PMID 20068231; Homo sapiens): Phosphorylation of thr-69 by mapk14 and mapk11, and at thr-71 by mapk1/erk2, mapk3/erk1, mapk11, mapk12 and mapk14 in response to external stimulus like insulin causes increased transcriptional activity.
  Evidence (PMID 12110590; Homo sapiens): Here, we show that in fibroblasts, insulin, epidermal growth factor (egf) and serum activate atf2 via a so far unknown two-step mechanism involving two distinct ras effector pathways: the raf-mek-erk pathway induces phosphorylation of atf2 thr71, whereas subsequent atf2 thr69 phosphorylation requires the ral-ralgds-src-p38 pathway.
58. MAPK14 up-regulates the activity of ATF2 by phosphorylation at Ser90 (GLFNELAsPFENEFK).
  Evidence (PMID 10085140; Homo sapiens, HEK-293 cell): On the other hand, sapks such as jnks and p38 phosphorylate atf-2 at thr-69, thr-71, and ser-90 which lie close to the n-terminal transcriptional activation domain and stimulate itstrans-activating capacity our results indicate that atf-2 not only directly binds to smad3/4 hetero-oligomers but also that atf-2 is phosphorylated by tgf- signaling via tak1 and p38.
  Evidence (PMID 10085140; Homo sapiens, Hep-G2 cell): P38 directly phosphorylates ATF-2 at Thr-69, Thr-71, and Ser-90, resulting in stimulation of its trans-activating capacity.
59. JNK (protein family: MAPK8, MAPK9, MAPK10) up-regulates the activity of SMAD3 by phosphorylation.
  Evidence (PMID 10601313; Homo sapiens, Mv1Lu cell): JNK-mediated phosphorylation of Smad3 outside the -SSXS motif enhances Smad3 nuclear translocation and potentiates transcriptional activation independent of Smad3 phosphorylation by T_RI.
60. JNK (protein family) up-regulates the activity of AP1 (complex) by binding.
  Evidence (PMID 24315690; Homo sapiens): In addition to the possible regulation of the transcription factor c-Jun by phosphorylation via the c-Jun N-terminal kinase (JNK) or the kinases ERK1, ERK2 and GSK3β, further signaling pathways lead to an up-regulation of c-Jun protein and thus AP-1 activity
61. JNK (protein family) up-regulates ATF2 by phosphorylation at Thr69 (SVIVADQtPTPTRFL), Thr71 (IVADQTPtPTRFLKN).
  Evidence (PMID 15916964; Homo sapiens): Phosphorylation of atf2 by jnk/p38 on thr69/71 is prerequisite to its transcriptional activities
62. SMURF (protein family: SMURF2, SMURF1) down-regulates the activity of SMAD2 by ubiquitination.
  Evidence (PMID 11016919; Homo sapiens, HEK-293 cell): The ability of smurf2 to promote smad2 destruction required the hect catalytic activity of smurf2 and depended on the proteasome-dependent pathway.
63. SMURF (protein family) down-regulates the activity of TGFBR2 by ubiquitination.
  Evidence (PMID 22298955; Homo sapiens): Smurf1 and smurf2 are e3 ubiquitin ligases known to suppress tgf-beta signaling through degradation of smads and receptors for tgf-beta and bmps.
64. SMURF (protein family) down-regulates the activity of SMAD4 by ubiquitination.
  Evidence (PMID 15817471; Homo sapiens, HEK-293T cell; In the presence of smad6 or smad7 acting as adaptors): Smurfs, which otherwise cannot directly bind to smad4, mediated poly-ubiquitination of smad4 in the presence of smad6 or smad7. Smad signaling is negatively regulated by inhibitory (i) smads and ubiquitin-mediated processes.
65. SMURF (protein family) down-regulates the activity of TGFBR1 by ubiquitination.
  Evidence (PMID 17317136; Homo sapiens): Recruitment of ww and hect domain e3-ubiquitin ligases smurf1 and 2 to induce type i receptor ubiquitination and subsequent receptor degradation
66. SMURF (protein family) down-regulates the activity of SMAD7 by ubiquitination.
  Evidence (PMID 12519765; Homo sapiens): Smad ubiquitin regulatory factor 1 (Smurf1), a HECT type E3 ubiquitin ligase, interacts with inhibitory Smad7 and induces translocation of Smad7 to the cytoplasm
67. SMURF (protein family) down-regulates the activity of SKIL by ubiquitination.
  Evidence (PMID 11389444; Homo sapiens, HEK-293T cell, Mv1Lu cell): Tgf-beta also induces the association of smurf2 with the transcriptional co-repressor snon and we show that smad2 can function to mediate this interaction. This allows smurf2 hect domain to target snon for ubiquitin-mediated degradation by the proteasome.
68. SMURF (protein family) down-regulates the activity of SMAD6 by relocalization.
  Evidence (PMID 22298955; Homo sapiens): Smurf1, with its WW domain, specifically binds to the PY motif of Smad6 and transports Smad6 into the cytoplasm.
69. SMAD7 (SMAD family member 7) down-regulates the activity of TGFBR1 by binding.
  Evidence (PMID 30017632; Homo sapiens): Smad7 inhibits both transforming growth factor β (TGF-β)- and BMP-induced Smad signaling. Smad7 can use both surfaces in its interaction with the ALK-2, -3, and -4 receptors, but only the basic groove is used in the interaction between Smad7 and the TGF-β type I receptor (TβRI, also known as ALK-5).
  Evidence (PMID 20663871; Homo sapiens): The inhibitory Smads (I-Smads), i.e. Smad6 and Smad7, are negative regulators of transforming growth factor-_ (TGF-_) family signaling. I-Smads inhibit TGF-_ family signaling principally through physical interaction with type I receptors (activin receptor-like kinases), so as to compete with receptor-regulated Smads (R-Smads) for activation.
  Evidence (PMID 9892110; Homo sapiens): SMAD7 functions as an antagonist to TGFB by binding to the TBRI and thus inhibiting activation of SMAD2 and SMAD3.
70. SMAD7 down-regulates the activity of SMAD3 by binding.
  Evidence (PMID 9892110; Homo sapiens): Smad6 and smad7, can prevent tgfb signaling by interacting either with the receptor or with smad2 and smad3.
71. SMAD7 down-regulates the quantity of SMAD3 by transcriptional regulation.
  Evidence (PMID 30017632; Homo sapiens): The downstream molecules including mad2, smad3, smad4 and smad7 are involved in TGF-β1-induced EMT,while Smad7 blocks the smad3 expression
72. SMAD7 up-regulates the activity of SMURF (protein family) by relocalization.
  Evidence (PMID 19352540; Homo sapiens): Smad7 also recruits the HECT type of E3 ubiquitin ligases, Smurf1 and Smurf2. It binds to Smurfs in the nucleus and translocates into the cytoplasm in response to TGF-_ and recruits the ubiquitin ligases to the activated type I receptor ALK5/T_RI, leading to the degradation of the receptor through the proteasomal pathway.
73. SMAD6 (SMAD family member 6) down-regulates the activity of SMAD4 by binding.
  Evidence (PMID 22298955; Homo sapiens; Create a non-functional complex with smad4 and competes with R-smad.): On the other hand, Smad6 competes with R-Smad and forms a non-functional complex with Smad4, which will inhibit BMP signaling in bone formation. Smad6 is involved in a negative feedback loop regulating BMP signaling and is required to limit BMP signaling during endochondral bone formation.
74. SMAD6 down-regulates the activity of TGFBR1 by binding.
  Evidence (PMID 20663871; Homo sapiens): The inhibitory Smads (I-Smads), i.e. Smad6 and Smad7, are negative regulators of transforming growth factor-_ (TGF-_) family signaling. I-Smads inhibit TGF-_ family signaling principally through physical interaction with type I receptors (activin receptor-like kinases), so as to compete with receptor-regulated Smads (R-Smads) for activation.
  Evidence (PMID 9892110; Homo sapiens): SMAD6 functions as a negative regulator of the TGFB and BMP signaling pathways by interacting with other SMADs and/or TBRI.
75. SMAD6 down-regulates the activity of SMAD3 by binding.
  Evidence (PMID 9892110; Homo sapiens): Smad6 and smad7, can prevent tgfb signaling by interacting either with the receptor or with smad2 and smad3
76. SMAD6 down-regulates the activity of MAP3K7 by binding.
  Evidence (PMID 11737269; Rattus norvegicus): Smad6 interacts with tak1 and tab1, and smad7 with tab1. The interaction of i-smads with tak1 and/or tab1 implies that several mechanisms exist underlying the repression of the tak1-p38 kinase pathway by i-smads.
77. SKIL (Ski-like protein) down-regulates the activity of SMAD4 by binding.
  Evidence (PMID 12793438; Homo sapiens): The ski and snon protein family associate with and repress the activity of smad2, smad3, and smad4, three members of the tgf-fl signaling pathway
  Evidence (PMID 10531062; Homo sapiens): Thus, SnoN can interact with Smad4 and Smad2 and inhibit their abilities to activate transcription.
78. SKIL down-regulates the activity of SMAD2/SMAD4 (complex) by binding.
  Evidence (PMID 12793438; Homo sapiens, melanoma cell): The ski and snon protein family associate with and repress the activity of smad2, smad3, and smad4, three members of the tgf-fl signaling pathway
79. SKIL down-regulates the activity of SMAD3/SMAD4 (complex) by binding.
  Evidence (PMID 12793438; Homo sapiens, melanoma cell): The ski and snon protein family associate with and repress the activity of smad2, smad3, and smad4, three members of the tgf-fl signaling pathway
80. SKIL down-regulates the activity of SMAD2 by binding.
  Evidence (PMID 12793438; Homo sapiens): The ski and snon protein family associate with and repress the activity of smad2, smad3, and smad4, three members of the tgf-fl signaling pathway
  Evidence (PMID 10531062; Homo sapiens): Thus, SnoN can interact with Smad4 and Smad2 and inhibit their abilities to activate transcription.

Genes: ATF2, CREBBP, EP300, FKBP1A, FOS, JUN, MAP2K3, MAP2K4, MAP2K6, MAP3K7, MAPK10, MAPK14, MAPK8, MAPK9, RUNX2, SKI, SKIL, SMAD2, SMAD3, SMAD4, SMAD6, SMAD7, SMURF1, SMURF2, TGFB1, TGFB2, TGFBR1, TGFBR2, TRAF6, ZFYVE9